Candidate Homo sapiens genes, from OCR of the figure and alias matching: RSPO1, DKK1, APC, GSK3B

Caption: The canonical Wnt/β-catenin pathway (modified after ()). (A). The default “off-state”. In the absence of a Wnt ligand, cytoplasmic β-catenin is constitutively engaged by a group of proteins termed “the destruction complex” containing the Axin and Adenomatous Polyposis Coli (APC) proteins. By recruiting the kinases, Casein Kinase 1α and GSK-3β, the destruction complex facilitates the phosphorylation of β-catenin. The phosphorylated β-catenin serves as a substrate for the β-Trcp E3 ubiquitin ligase that targets it for ubiquitination and proteasome-mediated degradation. (B). The “on-state”. The signaling is initiated by WNT ligand binding to Frizzled (Fz) and LRP5/6 co-receptors ultimately leading to the inhibition of the destruction complex and β̃catenin protein stabilization and entry into the nucleus. Nuclear β-catenin binding to T-cell factor (TCF)/lymphoid enhancer factor (LEF) transcription factors leads to the activation of target gene expression. The RSPO1 protein is thought to facilitate Wnt-Fz-LRP complex formation through fending off a secreted inhibitor, DKK1 (C). The regulated “off-state”. DKK1 binding to the LRP6 co-receptor blocks Wnt signal transduction by preventing formation of the Wnt-Fz-LRP6 signaling complex.
Paper: To β or not to β: Canonical β-catenin Signaling Pathway and Ovarian Development. Sergei G. Tevosian, et al. Dev Dyn. ;237(12):3672-3680. PMC2837360, F1
Pathway figure: Canonical Wnt/Beta-catenin pathway (modified after ())
